Organism: Theileria parva Muguga
Source: Library of Apicomplexan Metabolic Pathways (LAMP)

Enzymes:
- Glucosamine-phosphate N-acetyltransferase; EC Number: 2.3.1.4; Gene id: Missing in annotation
- Dolichyl-diphosphooligosaccharide-protein glycotransferase; EC Number: 2.4.1.119; Gene id: Missing in annotation
- UDP-GlcNAc:dolichyl-pyrophosphoryl-GlcNAc GlcNAc transferase; EC Number: 2.4.1.141; Gene id: TP02_0515
- Glutamine-fructose-6-phosphate transaminase; EC Number: 2.6.1.16; Gene id: TP02_0935
- UDP-N-acetylglucosamine diphosphorylase; EC Number: 2.7.7.23; Gene id: TP01_0489
- UDP-N-acetylglucosamine-dolichyl-phosphate N-acetylglucosaminephospho transferase; EC Number: 2.7.8.15; Gene id: TP01_0118
- Phosphoacetylglucosamine mutase; EC Number: 5.4.2.3; Gene id: TP02_0925

This is the pathway Aminosugars metabolism

The metabolic pathway of aminosugars metabolism in Piroplasma species is same as the pathway in Toxoplasma gondii. Theileria parva possesses gene orthologs for all the enzymes present in T. gondii except 2.4.1.119. The enzyme 2.3.1.4 missing in Plasmodium falciparum and T. gondii is also missing in all Piroplasma species. This pathway is important for the post-translational modification, N-linked glycosylation of proteins. N-linked glycosylation is the attachment of oligosaccharide chains to Asn in the tripeptide sequence Asn-X-Ser/Thr (X - any amino acid except Pro) of proteins and this facilitates the correct folding of some proteins.

Sources and fates of metabolites:
- substrate D-Fructose-6P, from Glycolysis
- substrate L-glutamine, from Host
- product L-glutamate, used in Glutamate metabolism
- substrate UTP, from Pyrimidine metabolism
- substrate Dolichyl phosphate, from Dolichol metabolism
- product Dolichyl pyrophosphate, used in ?
